Pathway figure: HIPK2 and NLK/LIT-1 in Wnt signaling
Paper: Wnt signaling through T-cell factor phosphorylation. Sergei Y Sokol. Cell Res. 2011 Jul;21(7):1002-1012. PMC3193496, Figure 2
Automatic matches of the figure's words to Homo sapiens gene names (unchecked): HIPK2, NLK, TCF4, TCF3, POP1, WNT3, WNT1

Caption: HIPK2 and NLK/LIT-1 in Wnt signaling. The comparison of several properties of HIPK2 and NLK indicates that these kinases might function in the same signaling pathway during anteroposterior axis specification in vertebrate embryos. Casein kinases 1 and 2 as well as GSK3 are also involved in TCF phosphorylation (see text).
